L21_leader regulon
Bacillus halodurans C-125, RegPrecise 3

Biological process: Ribosome biogenesis
Regulator family: RF00559
Regulog: L21_leader - Bacillales
Regulator type: RNA regulatory element
Size: 3 genes in 1 operons
Method: comparative genomics reconstruction; positions are relative to the first gene's start codon

Regulated operons:
- rplU-ysxB-rpmA. Element: CCAATGACTACAACC... at -86 (score 64.1). Genes: rplU (BH3011): LSU ribosomal protein L21p; ysxB (BH3010): FIG139598: Potential ribosomal protein; rpmA (BH3009): LSU ribosomal protein L27p.
